EC 4.6.1.1: adenylate cyclase (BRENDA) (part 10 of 25)
Reaction: ATP = 3',5'-cyclic AMP + diphosphate

Inhibitors (-) (continued):
- netrin-1 does not alter cAMP levels in axons attracted by this cue; Mus musculus, Rattus norvegicus [Moore 2008]
- not inhibited by 17beta-estradiol; Homo sapiens [Baudouin-Legros 2008]
- not inhibited by methylanthraniloyl-IMP and anthraniloyl-IMP; Bordetella pertussis [Geduhn 2011]
- not inhibitory: estrone and estrogen; Homo sapiens [Steegborn 2005]
- oxidative stress decreases the enzyme stimulation through GTPgammaS, GSalpha proteins, and hormones, overview; Rattus norvegicus [Li 2008]
- presence of diphosphate does not have a significant effect on either cyclase activity or FRET; presence of diphosphate does not have a significant effect on either cyclase activity or FRET; Homo sapiens [Ritt 2016]
- selective PKC inhibitor, abolishes cAMP accumulation by AC2; Rattus norvegicus [Nawoschik 2007]
- sensitization of cAMP response is attenuated by PKC and Raf1 inhibitors; Cricetulus griseus [Beazely 2006]
- soluble adenylyl cyclase inhibitors reduce not only basal Isc, but also Isc stimulated by two distinct agonists, forskolin and aldosterone, suggesting that soluble adenylyl cyclase activity may be regulating electrogenic Na+ transport at a site common to all pathways, soluble adenylyl cyclase inhibition blocks ATPase activity without affecting surface expression of the Na+ pump; Rattus norvegicus [Hallows 2009]
- structure-activity relationship; Homo sapiens [Koukoulitsa 2008]
- structure-based development of adenylyl cyclase inhibitors, compounds exploiting the catechol estrogen binding site can produce potent, isoform discriminating adenylyl cyclase inhibitors, inhibitory potency of compounds, overview; Arthrospira platensis, Homo sapiens [Schlicker 2008]
- structure-based development of adenylyl cyclase inhibitors, compounds exploiting the catechol estrogen binding site can produce potent, isoform discriminating adenylyl cyclase inhibitors, overview; Rattus norvegicus [Schlicker 2008]
- the ATP analogs ATP-Sp-alphaS and ATP-Rp-alphaS are potent inhibitors; Catenaria anguillulae [Scheib 2018]
- the soluble isozyme contains a C-terminal autoinhibitory domain that reduces Vmax without affecting the substrate affinity; Rattus norvegicus [Lomovatskaya 2008]
- tyramine receptor activation with tyramine reduces adenylyl cyclase activity in a dose-dependent manner; Periplaneta americana [Rotte 2009]
- valproate does not affect any forskolin- or D1 receptor-stimulated adenylate cyclase; Mus musculus [Mann 2009]
- (4-(6-amino-9H-purin-9-yl)cyclopent-2-en-1-yl)acetic acid i.e. PMC-4, type 2 enzyme, 50% inhibition at 6.998 mM, type 3 enzyme, 50% inhibition at 0.117 mM, type 5 enzyme, 50% inhibition at 0.22 mM; Mus musculus [Iwatsubo 2004]
- 1,2,3,4,5,6,7,8,13,13,14,14-dodecachloro-1,4,4a,4b,5,8,8a,12b-octahydro-11-sulfo-1,4:5,8-dimethanotriphenylene-10-carboxylic acid (the compound defines an AC inhibitor scaffold with high affinity for human soluble isozyme and less inhibitory effect on mammalian transmembrane isozymes); Arthrospira platensis [Schlicker 2008]
- 1-(bromo(1-naphthyl)methyl)naphthalene; Arthrospira platensis [Schlicker 2008]
- 17beta-estra-1(10),2,4-triene-2,3,17-triol; Arthrospira platensis [Schlicker 2008]
- 1alpha,9alpha-dihydroxy-labd-13(E)-ene-8a,15-diol (a derivative of each of the two stereoisomers of labd-13(E)-ene-8a,15-diol, overview); Homo sapiens [Koukoulitsa 2008]
- 1alpha-hydroxy-labd-13(E)-ene-8a,15-diol (a derivative of each of the two stereoisomers of labd-13(E)-ene-8a,15-diol, overview); Homo sapiens [Koukoulitsa 2008]
- 2'(3')-O-(N-methylanthraniloyl)-ADP (slight competitive inhibition); Escherichia coli [Linder 2008]
- 2'(3')-O-(N-methylanthraniloyl)-AMP (slight competitive inhibition); Escherichia coli [Linder 2008]
- 2'(3')-O-(N-methylanthraniloyl)-ATP; Oryctolagus cuniculus [Erdorf 2011]
- 2'(3')-O-(N-methylanthraniloyl)-ATP (catalytic heterodimer VC1-IIC2); Canis lupus familiaris, Rattus norvegicus [Mou 2006]
- 2'(3')-O-(N-methylanthraniloyl)-ATP (competitive); Escherichia coli [Linder 2008]
- 2'(3')-O-(N-methylanthraniloyl)-ATPgammaS; Oryctolagus cuniculus [Erdorf 2011]
- 2'(3')-O-(N-methylanthraniloyl)-CTP; Oryctolagus cuniculus [Erdorf 2011]
- 2'(3')-O-(N-methylanthraniloyl)-GTP; Oryctolagus cuniculus [Erdorf 2011]
- 2'(3')-O-(N-methylanthraniloyl)-GTP (catalytic heterodimer VC1-IIC2); Canis lupus familiaris [Mou 2006]
- 2'(3')-O-(N-methylanthraniloyl)-GTP (catalytic heterodimer VC1-IIC2, incompletely defined structure 2'- or 3'-substituted nucleoside triphosphate); Rattus norvegicus [Mou 2006]
- 2'(3')-O-(N-methylanthraniloyl)-GTPgammaS; Oryctolagus cuniculus [Erdorf 2011]
- 2'(3')-O-(N-methylanthraniloyl)-guanosine 5'-[gamma-thio-]triphosphate (inhibits AC5, reduces basal L-type Ca2+ currents as a function of time, significantly and almost completely diminishes the increase of L-type Ca2+ currents due to isoproterenol, basal and isoproterenol-stimulated inhibition of L-type Ca2+ currents is concentration-dependent); Mus musculus [Rottlaender 2007]
- 2'(3')-O-(N-methylanthraniloyl)-ITP (highest potency on both cortical and medullary adenylyl cyclase in presence of Mn2+ as well as in presence of Mg2+); Oryctolagus cuniculus [Erdorf 2011]
- 2'(3')-O-(N-methylanthraniloyl)-ITP (most potent inhibitor of heart adenylyl cyclase and recombinant AC5); Mus musculus [Goettle 2009]
- 2'(3')-O-(N-methylanthraniloyl)-ITPgammaS; Oryctolagus cuniculus [Erdorf 2011]
- 2'(3')-O-(N-methylanthraniloyl)-UTP; Oryctolagus cuniculus [Erdorf 2011]
- 2',3'-bis[(2-(N-methylanthraniloyl)amino)ethyl-carbamoyl]-ATP; Canis lupus familiaris [Mou 2006]
- 2',3'-bis[(2-(N-methylanthraniloyl)amino)ethyl-carbamoyl]-ATP (catalytic heterodimer VC1-IIC2); Rattus norvegicus [Mou 2006]
- 2',3'-di[(2-(N-methylanthraniloyl)amino)ethyl-carbamoyl]-ATP; Rattus norvegicus [Mou 2006]
- 2',3'-di[(2-(N-methylanthraniloyl)amino)ethyl-carbamoyl]-ATP (catalytic heterodimer VC1-IIC2); Canis lupus familiaris [Mou 2006]
- 2',3'-isopropylidene adenosine; Alternaria solani [Jayaswal 1985]
- 2',3'-O-(2,4,6-trinitrophenyl)-ADP; Homo sapiens [Suryanarayana 2009]
- 2',3'-O-(2,4,6-trinitrophenyl)-ADP (catalytic heterodimer VC1-IIC2); Canis lupus familiaris, Rattus norvegicus [Mou 2006]
- 2',3'-O-(2,4,6-trinitrophenyl)-AMP; Homo sapiens [Suryanarayana 2009]
- 2',3'-O-(2,4,6-trinitrophenyl)-AMP (catalytic heterodimer VC1-IIC2); Canis lupus familiaris, Rattus norvegicus [Mou 2006]
- 2',3'-O-(2,4,6-trinitrophenyl)-ATP (catalytic heterodimer VC1-IIC2); Canis lupus familiaris, Rattus norvegicus [Mou 2006]
- 2',3'-O-(2,4,6-trinitrophenyl)-ATP (most potent inhibitor for isoform ACV); Homo sapiens [Suryanarayana 2009]
- 2',3'-O-(2,4,6-trinitrophenyl)-CTP; Homo sapiens [Suryanarayana 2009]
- 2',3'-O-(2,4,6-trinitrophenyl)-CTP (catalytic heterodimer VC1-IIC2); Canis lupus familiaris [Mou 2006]
- 2',3'-O-(2,4,6-trinitrophenyl)-CTP (catalytic heterodimer VC1-IIC2, incompletely defined structure 2'- or 3'-substituted nucleoside triphosphate); Rattus norvegicus [Mou 2006]
- 2',3'-O-(2,4,6-trinitrophenyl)-GDP; Homo sapiens [Suryanarayana 2009]
- 2',3'-O-(2,4,6-trinitrophenyl)-GDP (catalytic heterodimer VC1-IIC2); Canis lupus familiaris, Rattus norvegicus [Mou 2006]
- 2',3'-O-(2,4,6-trinitrophenyl)-GTP; Homo sapiens [Suryanarayana 2009]
- 2',3'-O-(2,4,6-trinitrophenyl)-GTP (catalytic heterodimer VC1-IIC2); Canis lupus familiaris, Rattus norvegicus [Mou 2006]
- 2',3'-O-(2,4,6-trinitrophenyl)-UTP (catalytic heterodimer VC1-IIC2); Canis lupus familiaris, Rattus norvegicus [Mou 2006]
- 2',3'-O-(2,4,6-trinitrophenyl)-UTP (most potent inhibitor for isoforms ACI and ACII); Homo sapiens [Suryanarayana 2009]
- 2',3'-O-(N-anthraniloyl)-ADP; Homo sapiens [Pinto 2011]
- 2',3'-O-(N-anthraniloyl)-ATP; Homo sapiens [Pinto 2011]
- 2',3'-O-(N-anthraniloyl)-IMP; Homo sapiens [Pinto 2011]
- 2',3'-O-(N-methylanthraniloyl)-ADP; Homo sapiens [Pinto 2011]
- 2',3'-O-(N-methylanthraniloyl)-ATP; Homo sapiens [Pinto 2011]
- 2',3'-O-(N-methylanthraniloyl)-CDP; Homo sapiens [Pinto 2011]
- 2',3'-O-(N-methylanthraniloyl)-CTP; Homo sapiens [Pinto 2011]
- 2',3'-O-(N-methylanthraniloyl)-GTP; Homo sapiens [Pinto 2011]
- 2',3'-O-(N-methylanthraniloyl)-GTPgammaS (potent inhibitor of isoform AC5); Homo sapiens [Pinto 2011]
- 2',3'-O-(N-methylanthraniloyl)-IDP; Homo sapiens [Pinto 2011]
- 2',3'-O-(N-methylanthraniloyl)-IMP; Homo sapiens [Pinto 2011]
- 2',3'-O-(N-methylanthraniloyl)-ITP; Homo sapiens [Pinto 2011]
- 2',3'-O-(N-methylanthraniloyl)-ITPgammaS (potent inhibitor of isoform AC5); Homo sapiens [Pinto 2011]
- 2',3'-O-(N-methylanthraniloyl)-UDP; Homo sapiens [Pinto 2011]
- 2',3'-O-(N-methylanthraniloyl)-UTP; Homo sapiens [Pinto 2011]
- 2',3'-O-(N-methylanthraniloyl)-XTP; Homo sapiens [Pinto 2011]
- 2',3'-O-bis(5-acetamidoanthraniloyl)-ATP; Bordetella pertussis [Geduhn 2011]
- 2',3'-O-bis(5-bromoanthraniloyl)-ADP; Bordetella pertussis [Geduhn 2011]
- 2',3'-O-bis(5-bromoanthraniloyl)-ATP; Bordetella pertussis [Geduhn 2011]
- 2',3'-O-bis(5-bromoanthraniloyl)-ITP; Bordetella pertussis [Geduhn 2011]
- 2',3'-O-bis(5-chloroanthraniloyl)-ATP; Bordetella pertussis [Geduhn 2011]
- 2',3'-O-bis(5-chloroanthraniloyl)-ITP; Bordetella pertussis [Geduhn 2011]
- 2',3'-O-bis(5-methylanthraniloyl)-ADP; Bordetella pertussis [Geduhn 2011]
- 2',3'-O-bis(5-methylanthraniloyl)-ATP; Bordetella pertussis [Geduhn 2011]
- 2',3'-O-bis(5-methylanthraniloyl)-CTP; Bordetella pertussis [Geduhn 2011]
- 2',3'-O-bis(5-methylanthraniloyl)-IDP; Bordetella pertussis [Geduhn 2011]
- 2',3'-O-bis(5-methylanthraniloyl)-IMP; Bordetella pertussis [Geduhn 2011]
- 2',3'-O-bis(5-methylanthraniloyl)-ITP; Bordetella pertussis [Geduhn 2011]
- 2',3'-O-bis(5-propylanthraniloyl)-ATP; Bordetella pertussis [Geduhn 2011]
- 2',3'-O-bis(5-propylanthraniloyl)-ITP; Bordetella pertussis [Geduhn 2011]
- 2',3'-O-bis-anthraniloyl-IMP; Bordetella pertussis [Geduhn 2011]
- 2',3'-O-isopropylidene adenosine (specifically inhibits ACA in intact cells, without affecting ACB or ACG); Dictyostelium discoideum [Alvarez-Curto 2007]
- 2',5'-dd-3'-ATP (most potent inhibitor); Apis mellifera [Fuss 2010]
- 2',5'-dideoxy-3'-adenosine triphosphate (IC50 of about 730 nM); Mycobacterium avium [Shenoy 2005]
- 2',5'-dideoxy-3'-ATP (a P-site inhibitor, binds to the cytoplasmic domains, structure overview); Mammalia [Sadana 2009]
- 2',5'-dideoxy-3'-ATP (a P-site inhibitor, binds to the cytoplasmic domains, structure overview; a P-site inhibitor, binds to the cytoplasmic domains, structure overview; a P-site inhibitor, binds to the cytoplasmic domains, structure overview; a P-site inhibitor, binds to the cytoplasmic domains, structure overview; a P-site inhibitor, binds to the cytoplasmic domains, structure overview; a P-site inhibitor, binds to the cytoplasmic domains, structure overview; a P-site inhibitor, binds to the cytoplasmic domains, structure overview; a P-site inhibitor, binds to the cytoplasmic domains, structure overview); Mus musculus [Sadana 2009]
- 2',5'-dideoxyadenosine (inhibitor significantly inhibits heparin-induced capacitation of sperm cells); Bos taurus [Fernandez 2017]
- 2',5'-dideoxyadenosine (inhibits ACA, ACB and ACG in cell lysates, but not in intact cells); Dictyostelium discoideum [Alvarez-Curto 2007]
- 2',5'-dideoxyadenosine (inhibits forskolin induced tmAC stimulation at 0.15 mM); Strongylocentrotus purpuratus [Beltran 2007]
- 2',5'-dideoxyadenosine (massive inhibition of cAMP formation with a combination of enzyme inhibitors 9-(tetrahydro-29-furyl)adenine and 2',5'-dideoxyadenosine; massive inhibition of cAMP formation with a combination of enzyme inhibitors 9-(tetrahydro-29-furyl)adenine and 2',5'-dideoxyadenosine); Homo sapiens [Tovey 2008]
- 2',5'-dideoxyadenosine (mixed-type inhibition); Euglena gracilis [Jasso-Chavez 2002]
- 2',5'-dideoxyadenosine 3'-monophosphate; Mycobacterium avium [Shenoy 2006]
- 2',5'-dideoxyadenosine-3'-triphosphate; Mycobacterium avium [Shenoy 2006]
- 2'-d-(3')-O-(N-methylanthraniloyl)-GTP (determination of Ki values under various experimental conditions); Mammalia [Mou 2005]
- 2'-d3'-AMP (P-site inhibitor, uncompetitive. A complemented state of the enzyme is strongly stabilized by the presence of the inhibitor and diphosphate; P-site inhibitor, uncompetitive. A complemented state of the enzyme is strongly stabilized by the presence of the inhibitor and diphosphate); Homo sapiens [Ritt 2016]
- 2'-deoxy-3'-adenosine monophosphate (IC50 of about 50 microM); Mycobacterium avium [Shenoy 2005]
- 2'-deoxy-3'-O-[2-(methylamino)benzoyl]adenosine 5'-triphosphate; Homo sapiens [Pinto 2011]
- 2'-deoxy-3'-O-[2-(methylamino)benzoyl]guanosine 5'-triphosphate; Homo sapiens [Pinto 2011]
- 2'-deoxyadenosine; Alternaria solani, Mammalia, Apis mellifera [Jayaswal 1985, Dessauer 1997, Fuss 2010]
- 2'-deoxyadenosine 3'-monophosphate (0.1 mM, 50% inhibition); Trypanosoma cruzi [D'Angelo 2002]
- 2'-methylanthraniloyl-3'-d-ATP; Bordetella pertussis [Goettle 2007]
- 2'-O-(N-methylanthraniloyl)-3'-deoxy-GTP (determination of Ki values under various experimental conditions); Mammalia [Mou 2005]
- 2'-O-methyladenosine; Alternaria solani [Jayaswal 1985]
- 2,3,6,23-tetrahydroxyurs-12-en-28-oic acid; Arthrospira platensis [Schlicker 2008]
- 2,3-dibromo-1-(4-(hydroxy(oxido)amino)phenyl)-3-(4-quinolinyl)-1-propanone; Arthrospira platensis [Schlicker 2008]
- 2,4,6-trinitrophenyl-ATP; Bordetella pertussis [Goettle 2007]
- 2,4,6-trinitrophenyl-CTP; Bordetella pertussis [Goettle 2007]
- 2,4,6-trinitrophenyl-GTP; Bordetella pertussis [Goettle 2007]
- 2,4,6-trinitrophenyl-UTP; Bordetella pertussis [Goettle 2007]
- 2-(1H-benzo[d]imidazole-2-ylthio)-N'-(5-bromo-2-hydroxybenzylidene) propanehydrazide (0.07 mM used in assay conditions); Rattus norvegicus [Imber 2014]
- 2-(4-(6-amino-9H-purin-9-yl)cyclopent-2-en-1-yl)-N-hydroxyacetamide i.e. PMC-3, type 2 enzyme, 50% inhibition at 3.76 mM, type 3 enzyme, 50% inhibition at 0.098 mM, type 5 enzyme, 50% inhibition at 0.076 mM; Mus musculus [Iwatsubo 2004]
- 2-(6-amino-9H-purin-9-yl)-5-(hydroxymethyl)tetrahydrofuran-3,4-diol i.e. Ara-Ade, type 2 enzyme, 50% inhibition at 7.202 mM, type 3 enzyme, 50% inhibition at 0.375 mM, type 5 enzyme, 50% inhibition at 0.0098mM; Mus musculus [Iwatsubo 2004]
- 2-amino-7-(2-furyl)-7,8-dihydroquinazolin-5(6H)-one i.e. RS-2 or NKY80, type 2 enzyme, 50% inhibition at 2.63 mM, type 3 enzyme, 50% inhibition at 0.2264 mM, type 5 enzyme, 50% inhibition at 0.015 mM; Mus musculus [Iwatsubo 2004]
- 2-amino-7-(4-chlorophenyl)-7,8-dihydroquinazolin-5(6H)-one i.e.RS-4, type 3 enzyme, 50% inhibition at 6.61 mM, type 5 enzyme, 50% inhibition at 1.988 mM; Mus musculus [Iwatsubo 2004]
- 2-amino-7-(4-methoxyphenyl)-7,8-dihydroquinazolin-5(6H)-one i.e. RS-1, type 2 enzyme, 50% inhibition at 2.64 mM, type 3 enzyme, 50% inhibition at 1.32 mM, type 5 enzyme, 50% inhibition at 1.95 mM; Mus musculus [Iwatsubo 2004]
- 2-amino-7-(furanyl)-7,8-dihydro-5(6H)-quinazolinone; Dictyostelium discoideum [Alvarez-Curto 2007]
- 2-amino-7-phenyl-7,8-dihydroquinazolin-5(6H)-one i.e. RS-3, type 2 enzyme, 50% inhibition at 6.31 mM, type 3 enzyme, 50% inhibition at 0.56 mM, type 5 enzyme, 50% inhibition at 0.21 mM; Mus musculus [Iwatsubo 2004]
- 2-hydroxy-17beta-estradiol (specific sAC inhibitor, blocks CO2/HCO3- mediated cAMP production); Homo sapiens [Schmid 2007]
- 2-hydroxyestradiol; Plasmodium falciparum [Salazar 2012]
- 2-hydroxyestradiol (0.01 mM used in assay conditions); Rattus norvegicus [Imber 2014]
- 2-hydroxyestradiol (IC50 of about 2 microM); Arthrospira platensis [Steegborn 2005]
- 2-hydroxyestradiol (reversible inhibition of recombinant soluble enzyme in dose dependent manner, IC50 in low micromolar range, trans-membrane enzyme VII IC50 of about 2 microM); Homo sapiens [Steegborn 2005]
- 2-hydroxyestradiol (selective sAC inhibitor, inhibits the jelly induced acrosome reaction by 30% as well as the increase in cAMP levels by 42%); Strongylocentrotus purpuratus [Beltran 2007]
- 2-hydroxyestradiol (significant inhibition at 0.1 mM); Pseudomonas aeruginosa [Topal 2012]
- 2-hydroxyestrone (reversible inhibition of recombinant soluble enzyme in dose dependent manner, IC50 in low micromolar range); Homo sapiens [Steegborn 2005]
- 2OH-17beta estradiol (inhibits bicarbonate-induced cAMP production); Homo sapiens [Baudouin-Legros 2008]
- 3'-AMP; Nocardia erythropolis, Apis mellifera [Ide 1971, Fuss 2010]
- 3'-AMP type 2 enzyme, 50% inhibition at 0.263 mM, type 3 enzyme, 50% inhibition at 0.030 mM, type 5 enzyme, 50% inhibition at 0.015 mM; Mus musculus [Iwatsubo 2004]
- 3'-dATP (competitive inhibition); Bacillus anthracis [Gupta 2006]
- 3'-deoxy-2'-O-[2-(methylamino)benzoyl]adenosine 5'-triphosphate; Homo sapiens [Pinto 2011]
- 3'-deoxy-2'-O-[2-(methylamino)benzoyl]guanosine 5'-triphosphate; Homo sapiens [Pinto 2011]
- 3'-methylanthraniloyl-2'-d-ATP; Bordetella pertussis [Goettle 2007]
- 3'-O-(5-acetamidoanthraniloyl)-ATP; Bordetella pertussis [Geduhn 2011]
- 3'-O-(5-acetamidoanthraniloyl)-ITP; Bordetella pertussis [Geduhn 2011]
- 3'-O-(5-bromoanthraniloyl)-ADP; Bordetella pertussis [Geduhn 2011]
- 3'-O-(5-bromoanthraniloyl)-ATP; Bordetella pertussis [Geduhn 2011]
- 3'-O-(5-bromoanthraniloyl)-ITP; Bordetella pertussis [Geduhn 2011]
- 3'-O-(5-chloroanthraniloyl)-ATP; Bordetella pertussis [Geduhn 2011]
- 3'-O-(5-chloroanthraniloyl)-ITP; Bordetella pertussis [Geduhn 2011]
- 3'-O-(5-propylanthraniloyl)-ATP; Bordetella pertussis [Geduhn 2011]
- 3'-O-(5-propylanthraniloyl)-ITP; Bordetella pertussis [Geduhn 2011]
- 3,20-dioxopregn-4-en-21-yl 4-bromobenzenesulfonate (discriminates between soluble isozyme and transmembrane isozymes, and appears to simultaneously block the original binding pocket and a neighboring interaction site); Arthrospira platensis [Schlicker 2008]
- 3-(6-amino-9H-purin-9-yl)-N-hydroxycyclopentanecarboxamide i.e. PMC-6, type 2 enzyme, 50% inhibition at 0.065 mM, type 3 enzyme, 50% inhibition at 0.011 mM, type 5 enzyme, 50% inhibition at 0.00032 mM; Mus musculus [Iwatsubo 2004]
- 3-[(9-oxo-9H-fluorene-1-carbonyl)-amino]-benzoic acid; Escherichia coli [Moen 2010]
- 4,4'-diisothiocyanatostilbene-2,2'-disulfonic acid; Homo sapiens [Kleinboelting 2014]
- 4,5,6,7-tetrachloro-3,3-bis(6-hydroxy[1,1'-biphenyl]-3-yl)-2-benzofuran-1(3H)-one; Arthrospira platensis [Schlicker 2008]
- 4-(6-amino-9H-purin-9-yl)-N-hydroxybutanamide i.e. PMC-2, type 3 enzyme, 50% inhibition at 0.32 mM, type 5 enzyme, 50% inhibition at 0.13 mM; Mus musculus [Iwatsubo 2004]
- 4-(6-amino-9H-purin-9-yl)-N-hydroxycyclopent-2-ene-1-carboxamide i.e. PMC-5, type 2 enzyme, 50% inhibition at 6.02 mM, type 3 enzyme, 50% inhibition at 0.137 mM, type 5 enzyme, 50% inhibition at 0.046 mM; Mus musculus [Iwatsubo 2004]
- 4-hydroxyestradiol; Arthrospira platensis [Steegborn 2005]
- 4-hydroxyestradiol (a catechol estrogen and sAC-selective inhibitor); Rattus norvegicus [Farrell 2008b]
- 4-hydroxyestradiol (reversible inhibition of recombinant soluble enzyme in dose dependent manner, IC50 in low micromolar range); Homo sapiens [Steegborn 2005]
- 5'-benzyl-12'-hydroxy-2'-methyl-3',6',18-trioxoergotaman; Arthrospira platensis [Schlicker 2008]
- 5-(6-amino-9H-purin-9-yl)-N-hydroxypentanamide i.e. PMC-1, type 2 enzyme, 50% inhibition at 1.303 mM, type 3 enzyme, 50% inhibition at 0.154 mM, type 5 enzyme, 50% inhibition at 0.030 mM; Mus musculus [Iwatsubo 2004]
- 5-(6-amino-9H-purin-9-yl)tetrahydrofuran-3-ol i.e. 2'5'-dd-Ado, type 2 enzyme, 50% inhibition at 2.382 mM, type 3 enzyme, 50% inhibition at 0.253 mM, type 5 enzyme, 50% inhibition at 0.0016 mM; Mus musculus [Iwatsubo 2004]
- 8-[(4-(N-methylanthraniloyl)amino)butyl]amino-ATP (catalytic heterodimer VC1-IIC2); Canis lupus familiaris, Rattus norvegicus [Mou 2006]
- 8-[(6-(N-methylanthraniloyl)amino)hexyl]-amino-ATP (catalytic heterodimer VC1-IIC2); Canis lupus familiaris, Rattus norvegicus [Mou 2006]
- 9-(tetrahydrofuran-2-yl)-9H-purin-6-amine i.e. SQ22536, type 2 enzyme, 50% inhibition at 0.285 mM, type 3 enzyme, 50% inhibition at 0.101 mM, type 5 enzyme, 50% inhibition at 0.0022 mM; Mus musculus [Iwatsubo 2004]
- 9-[2-(phosphonomethoxy)ethyl]adenine diphosphate; Bordetella pertussis [Goettle 2007]
- 9-arabinofuranosyladenine; Alternaria solani [Jayaswal 1985]
- 9-CPA (a adenylate cyclase P-site inhibitor); Mus musculus [Gao 2008a]
- 9-tetrahydro-2'-furyladenine (effective and specific inhibitor for ACA in cell lysates and intact cells); Dictyostelium discoideum [Alvarez-Curto 2007]
- adenosine; Rattus norvegicus, Apis mellifera [Braun 1991, Fuss 2010]
- ADP; Escherichia coli [Yang 1983]
- alloxan; Phycomyces blakesleeanus [Cohen 1980]
- alpha,beta-methylene adenosine 5'-triphosphate (in presence of diphosphate); Mammalia [Dessauer 1997]
- alpha-cyano-(3,4,5-trihydroxy)cinnamonitrile (effective and specific inhibitor for ACG in cell lysates); Dictyostelium discoideum [Alvarez-Curto 2007]
- AMPCPP; Arthrospira platensis [Sinha 2007]
- ANT-ADP; Bordetella pertussis [Goettle 2007]
- ANT-ATP; Bordetella pertussis [Goettle 2007]
- ANT-GTP; Bordetella pertussis [Goettle 2007]
- anthraniloyl-ADP; Bordetella pertussis [Goettle 2007]
- anthraniloyl-ATP; Bordetella pertussis [Goettle 2007]
- anthraniloyl-GTP; Bordetella pertussis [Goettle 2007]
- anthraniloyl-IMP; Bordetella pertussis [Geduhn 2011]
- arginine-vasopressin; Homo sapiens [Koshimizu 2010]
- ATP (high concentrations); Alternaria solani, Escherichia coli, Amylomyces rouxii, Phycomyces blakesleeanus [Jayaswal 1985, Yang 1983, Cantore 1982, Cohen 1980]
- ATP (substrate inhibition at high concentrations, inhibition is relieved in the presence of HCO3-, no substrate inhibition in the presence of 50 mM HCO3-); Homo sapiens [Litvin 2003]
- BAPTA (inhibition of Ca2+-stimulated AC, buffers cytosolic Ca2+ and shifts activation in the hyperpolarizing direction, so that MDL 12330A has little or no further effect); Cavia porcellus [Mattick 2007]
- BAPTA (inhibits calcium-stimulated AC); Mus musculus [Strait 2007]
- beta, gamma subunit of the guanine-nucleotide binding regulatory protein; Mammalia, Bos taurus [Dessauer 1996, Moos Jr. 1996]
- bis-acetamido-anthraniloyl-ITP; Bordetella pertussis [Geduhn 2011]
- bithionol (potent, isoform Adcy10-specific inhibitor, noncompetitive with respect to ATP); Homo sapiens [Kleinboelting 2016]
- buprenorphine (a low-efficacy partial mu-opioid agonist); Homo sapiens [Clark 2008]

References:
[Jayaswal 1985] Jayaswal, R.K.; Bressan, R.A.; Handa, A.K. Adenylate cyclase form the phytopathogenic fungus Alternaria solani (1985), FEMS Microbiol. Lett., 27, 313-318.
[Yang 1983] Yang, J.K.; Epstein, W. Purification and characterization of adenylate cyclase from Escherichia coli K12 (1983), J. Biol. Chem., 258, 3750-3758.
[Cantore 1982] Cantore, M.L.; Passeron, S. Kinetic properties, solubilization, and molecular characterization of Mucor rouxii adenylate cyclase (1982), Arch. Biochem. Biophys., 219, 1-11.
[Cohen 1980] Cohen, R.J.; Ness, J.L.; Whiddon, S.M. Adenylate cyclase from Phycomyces sporangiophore (1980), Phytochemistry, 19, 1913-1918.
[Dessauer 1996] Dessauer, C.W.; Gilman, A.G. Purification and characterization of a soluble form of mammalian adenylyl cyclase (1996), J. Biol. Chem., 271, 16967-16974.
[Braun 1991] Braun, T. Purification of soluble form of adenylyl cyclase from testes (1991), Methods Enzymol., 195, 130-136.
[Dessauer 1997] Dessauer, C.W.; Gilman, A.G. The catalytic mechanism of mammalian adenylyl cyclase. Equilibrium binding and kinetic analysis of P-site inhibition (1997), J. Biol. Chem., 272, 27787-27795.
[Ide 1971] Ide, M. Adenyl cyclase of bacteria (1971), Arch. Biochem. Biophys., 144, 262-268.
[Moos Jr. 1996] Moos Jr., M.; Morris, D.I.; Robbins, J.; Appel, L.; Seamon, K.B. Purification of bovine brain adenylyl cyclase with a novel derivative of forskolin: evidence for a high specific activity form of the enzyme (1996), Prep. Biochem. Biotechnol., 26, 155-167.
[Jasso-Chavez 2002] Jasso-Chavez, R.; Vega-Segura, A.; El-Hafidi, M.; Moreno-Sanchez, R.; Torres-Marquez, M.E. Kinetic and thermodynamic characterization of adenylyl cyclase from Euglena gracilis (2002), Arch. Biochem. Biophys., 404, 48-54.
[D'Angelo 2002] D'Angelo, M.A.; Montagna, A.E.; Sanguineti, S.; Torres, H.N.; Flawia, M.M. A Novel Calcium-stimulated Adenylyl Cyclase from Trypanosoma cruzi, Which Interacts with the Structural Flagellar Protein Paraflagellar Rod (2002), J. Biol. Chem., 277, 35025-35034.
[Litvin 2003] Litvin, T.N.; Kamenetsky, M.; Zarifyan, A.; Buck, J.; Levin, L.R. Kinetic Properties of "Soluble" Adenylyl Cyclase. Synergism between calcium and bicarbonate (2003), J. Biol. Chem., 278, 15922-15926.
[Gupta 2006] Gupta, M.; Alam, S.; Bhatnagar, R. Kinetic characterization and ligand binding studies of His351 mutants of Bacillus anthracis adenylate cyclase (2006), Arch. Biochem. Biophys., 446, 28-34.
[Shenoy 2005] Shenoy, A.R.; Srinivas, A.; Mahalingam, M.; Visweswariah, S.S. An adenylyl cyclase pseudogene in Mycobacterium tuberculosis has a functional ortholog in Mycobacterium avium (2005), Biochimie, 87, 557-563.
[Iwatsubo 2004] Iwatsubo, K.; Minamisawa, S.; Tsunematsu, T.; Nakagome, M.; Toya, Y.; Tomlinson, J.E.; Umemura, S.; Scarborough, R.M.; Levy, D.E.; Ishikawa, Y. Direct inhibition of type 5 adenylyl cyclase prevents myocardial apoptosis without functional deterioration (2004), J. Biol. Chem., 279, 40938-40945.
[Steegborn 2005] Steegborn, C.; Litvin, T.N.; Hess, K.C.; Capper, A.B.; Taussig, R.; Buck, J.; Levin, L.R.; Wu, H. A novel mechanism for adenylyl cyclase inhibition from the crystal structure of its complex with catechol estrogen (2005), J. Biol. Chem., 280, 31754-31759.
[Mou 2005] Mou, T.C.; Gille, A.; Fancy, D.A.; Seifert, R.; Sprang, S.R. Structural basis for the inhibition of mammalian membrane adenylyl cyclase by 2 '(3')-O-(N-methylanthraniloyl)-guanosine 5 '-triphosphate (2005), J. Biol. Chem., 280, 7253-7261.
[Beltran 2007] Beltran, C.; Vacquier, V.D.; Moy, G.; Chen, Y.; Buck, J.; Levin, L.R.; Darszon, A. Particulate and soluble adenylyl cyclases participate in the sperm acrosome reaction (2007), Biochem. Biophys. Res. Commun., 358, 1128-1135.
[Alvarez-Curto 2007] Alvarez-Curto, E.; Weening, K.E.; Schaap, P. Pharmacological profiling of the Dictyostelium adenylate cyclases ACA, ACB and ACG (2007), Biochem. J., 401, 309-316.
[Strait 2007] Strait, K.A.; Stricklett, P.K.; Kohan, D.E. Altered collecting duct adenylyl cyclase content in collecting duct endothelin-1 knockout mice (2007), BMC Nephrol., 8, 8.
[Baudouin-Legros 2008] Baudouin-Legros, M.; Hamdaoui, N.; Borot, F.; Fritsch, J.; Ollero, M.; Planelles, G.; Edelman, A. Control of Basal CFTR Gene Expression by Bicarbonate-Sensitive Adenylyl Cyclase in Human Pulmonary Cells (2008), Cell. Physiol. Biochem., 21, 75-86.
[Beazely 2006] Beazely, M.A.; Watts, V.J. Regulatory properties of adenylate cyclases type 5 and 6: A progress report (2006), Eur. J. Pharmacol., 535, 1-12.
[Shenoy 2006] Shenoy, A.R.; Visweswariah, S.S. Mycobacterial adenylyl cyclases: biochemical diversity and structural plasticity (2006), FEBS Lett., 580, 3344-3352.
[Schmid 2007] Schmid, A.; Sutto, Z.; Nlend, M.C.; Horvath, G.; Schmid, N.; Buck, J.; Levin, L.R.; Conner, G.E.; Fregien, N.; Salathe, M. Soluble adenylyl cyclase is localized to cilia and contributes to ciliary beat frequency regulation via production of cAMP (2007), J. Gen. Physiol., 130, 99-109.
[Rottlaender 2007] Rottlaender, D.; Matthes, J.; Vatner, S.F.; Seifert, R.; Herzig, S. Functional adenylyl cyclase inhibition in murine cardiomyocytes by 2(3)-O-(N-methylanthraniloyl)-guanosine 5-[gamma-thio]triphosphate (2007), J. Pharmacol. Exp. Ther., 321, 608-615.
[Nawoschik 2007] Nawoschik, S.P.; Olsen, M.; Smith, D.L.; Khawaja, X. Stable expression of adenylyl cyclase 2 leads to the functional rescue of human 5-HT6 receptor in a CHODUKX cell line (2007), J. Pharmacol. Toxicol. Methods, 55, 323-331.
[Mattick 2007] Mattick, P.; Parrington, J.; Odia, E.; Simpson, A.; Collins, T.; Terrar, D. Ca2+-stimulated adenylyl cyclase isoform AC1 is preferentially expressed in guinea-pig sino-atrial node cells and modulates the I(f) pacemaker current (2007), J. Physiol., 582, 1195-1203.
[Mou 2006] Mou, T.C.; Gille, A.; Suryanarayana, S.; Richter, M.; Seifert, R.; Sprang, S.R. Broad specificity of mammalian adenylyl cyclase for interaction with 2,3-substituted purine- and pyrimidine nucleotide inhibitors (2006), Mol. Pharmacol., 70, 878-886.
[Goettle 2007] Goettle, M.; Dove, S.; Steindel, P.; Shen, Y.; Tang, W.J.; Geduhn, J.; Koenig, B.; Seifert, R. Molecular analysis of the interaction of Bordetella pertussis adenylyl cyclase with fluorescent nucleotides (2007), Mol. Pharmacol., 72, 526-535.
[Sinha 2007] Sinha, S.C.; Sprang, S.R. Structure, mechanism, regulation and evolution of class III nucleotidyl cyclases (2007), Rev. Physiol. Biochem. Pharmacol., 157, 105-140.
[Li 2008] Li, Y.; Descorbeth, M.; Anand-Srivastava, M.B. Role of oxidative stress in high glucose-induced decreased expression of Gialpha proteins and adenylyl cyclase signaling in vascular smooth muscle cells (2008), Am. J. Physiol. Heart Circ. Physiol., 294, H2845-H2854.
[Linder 2008] Linder, J.U. Structure-function relationships in Escherichia coli adenylate cyclase (2008), Biochem. J., 415, 449-454.
[Koukoulitsa 2008] Koukoulitsa, C.; Zervou, M.; Demetzos, C.; Mavromoustakos, T. Comparative docking studies of labdane-type diterpenes with forskolin at the active site of adenylyl cyclase (2008), Bioorg. Med. Chem., 16, 8237-8243.
[Gao 2008a] Gao, M.H.; Tang, T.; Guo, T.; Miyanohara, A.; Yajima, T.; Pestonjamasp, K.; Feramisco, J.R.; Hammond, H.K. Adenylyl cyclase type VI increases Akt activity and phospholamban phosphorylation in cardiac myocytes (2008), J. Biol. Chem., 283, 33527-33535.
[Hallows 2009] Hallows, K.R.; Wang, H.; Edinger, R.S.; Butterworth, M.B.; Oyster, N.M.; Li, H.; Buck, J.; Levin, L.R.; Johnson, J.P.; Pastor-Soler, N.M. Regulation of epithelial Na+ transport by soluble adenylyl cyclase in kidney collecting duct cells (2009), J. Biol. Chem., 284, 5774-5783.
[Tovey 2008] Tovey, S.C.; Dedos, S.G.; Taylor, E.J.; Church, J.E.; Taylor, C.W. Selective coupling of type 6 adenylyl cyclase with type 2 IP3 receptors mediates direct sensitization of IP3 receptors by cAMP (2008), J. Cell Biol., 183, 297-311.
[Schlicker 2008] Schlicker, C.; Rauch, A.; Hess, K.C.; Kachholz, B.; Levin, L.R.; Buck, J.; Steegborn, C. Structure-based development of novel adenylyl cyclase inhibitors (2008), J. Med. Chem., 51, 4456-4464.
[Moore 2008] Moore, S.W.; Lai Wing Sun, K.; Xie, F.; Barker, P.A.; Conti, M.; Kennedy, T.E. Soluble adenylyl cyclase is not required for axon guidance to netrin-1 (2008), J. Neurosci., 28, 3920-3924.
[Lomovatskaya 2008] Lomovatskaya, L.A.; Romanenko, A.S.; Filinova, N.V. Plant adenylate cyclases (2008), J. Recept. Signal Transduct. Res., 28, 531-542.
[Clark 2008] Clark, M.J.; Linderman, J.J.; Traynor, J.R. Endogenous regulators of G protein signaling differentially modulate full and partial mu-opioid agonists at adenylyl cyclase as predicted by a collision coupling model (2008), Mol. Pharmacol., 73, 1538-1548.
[Sadana 2009] Sadana, R.; Dessauer, C.W. Physiological roles for G protein-regulated adenylyl cyclase isoforms: insights from knockout and overexpression studies (2009), Neurosignals, 17, 5-22.
[Farrell 2008b] Farrell, J.; Ramos, L.; Tresguerres, M.; Kamenetsky, M.; Levin, L.R.; Buck, J. Somatic soluble adenylyl cyclase isoforms are unaffected in Sacy tm1Lex/Sacy tm1Lex knockout mice (2008), PLoS ONE, 3, e3251.
[Koshimizu 2010] Koshimizu, T.A.; Tsuchiya, H.; Tsuda, H.; Fujiwara, Y.; Shibata, K.; Hirasawa, A.; Tsujimoto, G.; Fujimura, A. Inhibition of heat shock protein 90 attenuates adenylate cyclase sensitization after chronic morphine treatment (2010), Biochem. Biophys. Res. Commun., 392, 603-607.
[Mann 2009] Mann, L.; Heldman, E.; Bersudsky, Y.; Vatner, S.F.; Ishikawa, Y.; Almog, O.; Belmaker, R.H.; Agam, G. Inhibition of specific adenylyl cyclase isoforms by lithium and carbamazepine, but not valproate, may be related to their antidepressant effect (2009), Bipolar. Disord., 11, 885-896.
[Moen 2010] Moen, S.T.; Blumentritt, C.A.; Slater, T.M.; Patel, S.D.; Tutt, C.B.; Estrella-Jimenez, M.E.; Pawlik, J.; Sower, L.; Popov, V.L.; Schein, C.H.; Gilbertson, S.R.; Peterson, J.W.; Torres, A.G. Testing the efficacy and toxicity of adenylyl cyclase inhibitors against enteric pathogens using in vitro and in vivo models of infection (2010), Infect. Immun., 78, 1740-1749.
[Goettle 2009] Goettle, M.; Geduhn, J.; Koenig, B.; Gille, A.; Hoecherl, K.; Seifert, R. Characterization of mouse heart adenylyl cyclase (2009), J. Pharmacol. Exp. Ther., 329, 1156-1165.
[Suryanarayana 2009] Suryanarayana, S.; Goettle, M.; Huebner, M.; Gille, A.; Mou, T.C.; Sprang, S.R.; Richter, M.; Seifert, R. Differential inhibition of various adenylyl cyclase isoforms and soluble guanylyl cyclase by 2,3-O-(2,4,6-trinitrophenyl)-substituted nucleoside 5-triphosphates (2009), J. Pharmacol. Exp. Ther., 330, 687-695.
[Rotte 2009] Rotte, C.; Krach, C.; Balfanz, S.; Baumann, A.; Walz, B.; Blenau, W. Molecular characterization and localization of the first tyramine receptor of the American cockroach (Periplaneta americana) (2009), Neuroscience, 162, 1120-1133.
[Fuss 2010] Fuss, N.; Mujagic, S.; Erber, J.; Wachten, S.; Baumann, A. Biochemical properties of heterologously expressed and native adenylyl cyclases from the honeybee brain (Apis mellifera L.) (2010), Insect Biochem. Mol. Biol., 40, 573-580.
[Geduhn 2011] Geduhn, J.; Dove, S.; Shen, Y.; Tang, W.J.; Koenig, B.; Seifert, R. Bis-halogen-anthraniloyl-substituted nucleoside 5-triphosphates as potent and selective inhibitors of Bordetella pertussis adenylyl cyclase toxin (2011), J. Pharmacol. Exp. Ther., 336, 104-115.
[Erdorf 2011] Erdorf, M.; Seifert, R. Pharmacological characterization of adenylyl cyclase isoforms in rabbit kidney membranes (2011), Naunyn Schmiedebergs Arch. Pharmacol., 383, 357-372.
[Pinto 2011] Pinto, C.; Lushington, G.H.; Richter, M.; Gille, A.; Geduhn, J.; Koenig, B.; Mou, T.C.; Sprang, S.R.; Seifert, R. Structure-activity relationships for the interactions of 2'- and 3'-(O)-(N-methyl)anthraniloyl-substituted purine and pyrimidine nucleotides with mammalian adenylyl cyclases (2011), Biochem. Pharmacol., 82, 358-370.
[Imber 2014] Imber, A.N.; Santin, J.M.; Graham, C.D.; Putnam, R.W. A HCO3--dependent mechanism involving soluble adenylyl cyclase for the activation of Ca2+ currents in locus coeruleus neurons (2014), Biochim. Biophys. Acta, 1842, 2569-2578.
[Topal 2012] Topal, H.; Fulcher, N.B.; Bitterman, J.; Salazar, E.; Buck, J.; Levin, L.R.; Cann, M.J.; Wolfgang, M.C.; Steegborn, C. Crystal structure and regulation mechanisms of the CyaB adenylyl cyclase from the human pathogen Pseudomonas aeruginosa (2012), J. Mol. Biol., 416, 271-286.
[Salazar 2012] Salazar, E.; Bank, E.M.; Ramsey, N.; Hess, K.C.; Deitsch, K.W.; Levin, L.R.; Buck, J. Characterization of Plasmodium falciparum adenylyl cyclase-beta and its role in erythrocytic stage parasites (2012), PLoS ONE, 7, e39769.
[Kleinboelting 2014] Kleinboelting, S.; Diaz, A.; Moniot, S.; van den Heuvel, J.; Weyand, M.; Levin, L.R.; Buck, J.; Steegborn, C. Crystal structures of human soluble adenylyl cyclase reveal mechanisms of catalysis and of its activation through bicarbonate (2014), Proc. Natl. Acad. Sci. USA, 111, 3727-3732.
[Fernandez 2017] Fernandez, S.; Cordoba, M. A membrane-associated adenylate cyclase modulates lactate dehydrogenase and creatine kinase activities required for bull sperm capacitation induced by hyaluronic acid (2017), Anim. Reprod. Sci., 179, 80-87 .
[Kleinboelting 2016] Kleinboelting, S.; Ramos-Espiritu, L.; Buck, H.; Colis, L.; van den Heuvel, J.; Glickman, J.F.; Levin, L.R.; Buck, J.; Steegborn, C. Bithionol potently inhibits human soluble adenylyl cyclase through binding to the allosteric activator site (2016), J. Biol. Chem., 291, 9776-9784 .
[Ritt 2016] Ritt, M.; Sivaramakrishnan, S. Correlation between activity and domain complementation in adenylyl cyclase demonstrated with a novel fluorescence resonance energy transfer sensor (2016), Mol. Pharmacol., 89, 407-412 .
[Scheib 2018] Scheib, U.; Broser, M.; Constantin, O.M.; Yang, S.; Gao, S.; Mukherjee, S.; Stehfest, K.; Nagel, G.; Gee, C.E.; Hegemann, P5 Rhodopsin-cyclases for photocontrol of cGMP/cAMP and 2.3 A structure of the adenylyl cyclase domain (2018), Nat. Commun., 9, 2046 .